Organism: Thioalkalivibrio sulfidiphilus (strain HL-EbGR7)

Sub-pathway: spermidine from putrescine
Step 1 of 1: Polyamine aminopropyltransferase, gene speE (Tgr7_3123), UniProt B8GQ45, EC 2.5.1.16
  S-adenosyl 3-(methylsulfanyl)propylamine + putrescine = S-methyl-5'-thioadenosine + spermidine + H(+) [RHEA:12721]
  Location: Cytoplasm
  Function: Catalyzes the irreversible transfer of a propylamine group from the amino donor S-adenosylmethioninamine (decarboxy-AdoMet) to putrescine (1,4-diaminobutane) to yield spermidine.
  Evidence for the pathway: by sequence model

Pathway: spermidine biosynthesis (amine and polyamine biosynthesis) in Thioalkalivibrio sulfidiphilus (strain HL-EbGR7).
